Vrk3: innate immunity interactions
Curated in InnateDB. Organism: Mus musculus.

- Stat4 interacts with Vrk3 (transcriptional regulation; Vrk3 dna). chromatin immunoprecipitation array, CD4-positive helper T cell, PMID 19710469